Relations of Homo sapiens CXCR4 in Comparative Toxicogenomics Database, through Pathway Commons
Gene-to-gene relations here were derived automatically, often by joining two papers through a shared chemical. They need not mean that one gene acts on the other.

CXCR4 changes the state of ALG2 [PMID 12055238, 18997320]; ALOX5 [PMID 7577949, 12055238]; ALPP [PMID 12055238, 16815919]; ANXA5 [PMID 11578147, 12055238, 16076491]; AOC1 [PMID 12055238, 12072962]; BID [PMID 12055238, 19284563]; CALM1 [PMID 12055238, 15381065, 15628869]; CAPN1 [PMID 12055238, 31398423]; CASR [PMID 12055238]; CDK5R1 [PMID 12055238, 18242949]; CP [PMID 12055238, 17242517]; F8 [PMID 11513607, 12055238]; GABBR1 [PMID 12055238, 15627515]; GABBR2 [PMID 12055238, 15627515]; GAST [PMID 9277405, 12055238]; IL1B [PMID 12055238, 21320518]; IL2 [PMID 12055238, 21320518]; ITGB1BP2 [PMID 12055238, 23184943]; ITIH1 [PMID 12055238, 16768462]; ITIH2 [PMID 12055238, 16768462]; MARCO [PMID 12055238, 18836211]; MGP [PMID 12055238, 18369157]; MMP2 [PMID 12055238, 22314268]; MMP9 [PMID 12055238, 22314268]; OCLN [PMID 11054866, 12055238].
CXCR4 changes the state of PCDH19 [PMID 12055238, 18469813]; PRL [PMID 6197504, 12055238]; PRLR [PMID 6197504, 12055238]; PTK2 [PMID 10640419, 10753828, 11054866, 11369622, 12055238, 12590707 and 2 more]; RYR1 [PMID 12055238, 15381065, 15628869]; S100A13 [PMID 12055238, 16766622]; S100A2 [PMID 12055238, 17239974]; S100A8 [PMID 12055238, 17050004]; S100A9 [PMID 12055238, 17050004]; SOD1 [PMID 12055238]; SUGT1 [PMID 12055238, 23184943]; TJP1 [PMID 11054866, 12055238]; TNFAIP6 [PMID 12055238, 16768462]; TNNC1 [PMID 12055238, 18212018]; UMOD [PMID 12055238, 35263610]; WNT5A [PMID 12055238, 24658506].
CXCR4 controls expression of CDH1 [PMID 33617803]; CDH2 [PMID 33617803]; CXCL8; VEGFA; VIM [PMID 33617803].
CXCR4 controls production of Ca ++ [PMID 12055238].
CXCR4 has its expression controlled by AHR [PMID 25826687]; CGA; CXCL12; DNMT3B [PMID 19019622]; EGF [PMID 24758408]; NOG [PMID 27188386]; PPP2CA [PMID 25047463]; RELA [PMID 25047463]; SIRT1 [PMID 26959057]; SOD2; TGFB1 [PMID 33617803]; TNF.
CXCR4 is affected by 1-chloro-2,4-dinitrobenzene [PMID 17374397, 19371601, 19647056, 20146380, 28219650]; 15-acetyldeoxynivalenol [PMID 23792671]; 17beta-estradiol [PMID 17578864, 19619570, 20660070, 24758408, 28844962, 29654831]; 17beta-hydroxy-17-methylestra-4,9,11-trien-3-one [PMID 21440447]; 17beta-hydroxy-5alpha-androstan-3-one [PMID 29581250]; 2,2',4,4'-Tetrabromodiphenyl ether [PMID 19095052]; 2,3,7,8-tetrachlorodibenzodioxine [PMID 12377990, 17517823, 19619570, 20819909, 21215274, 32109520 and 1 more]; 3,3',5,5'-tetrabromobisphenol A [PMID 25461914]; 3,3'-diindolylmethane [PMID 24466240, 28844962]; 3-Nitrobenzanthrone [PMID 34036453]; 4,4'-sulfonyldiphenol [PMID 31601247]; 4-(ethoxymethylene)-2-phenyloxazol-5-one [PMID 17374397]; 5-aza-2'-deoxycytidine [PMID 17145863, 17616702, 18320071, 28458013]; 5-fluorouracil [PMID 16584549]; 6alpha-methylprednisolone [PMID 19192274]; 8'-apo-beta,psi-caroten-8'-al [PMID 17034753]; Arsenic [PMID 24675094]; Arsenic Trioxide [PMID 20458559, 25047463, 26705709]; Bandrowski's base [PMID 18202158]; Butylbenzyl phthalate [PMID 37552060]; Copper [PMID 24690739]; Delta(9)-tetrahydrocannabinol [PMID 27769052, 32103029]; Mecamylamine [PMID 20457658]; N(alpha)-methyl-L-tryptophan [PMID 22595364, 31054353]; N-benzyloxycarbonyl-L-leucyl-L-leucyl-L-leucinal [PMID 25753200].
CXCR4 is affected by N-methyl-N'-nitro-N-nitrosoguanidine [PMID 12634122]; Nicotine [PMID 20457658]; Omeprazole [PMID 25826687]; Resveratrol [PMID 15280659, 25815440, 26959057]; Rosiglitazone [PMID 20847119]; Selenium [PMID 21481475]; Zinc deficiency [PMID 18593933]; acrylonitrile [PMID 16173056]; aflatoxin B1 [PMID 28458013, 28789997, 28943387, 33354967]; aldehyde [PMID 25014914]; all-trans-retinoic acid [PMID 23724009, 31600526, 33167477]; alpha-cyano-4-hydroxycinnamic acid [PMID 26384349]; amphotericin B [PMID 28534445]; antimycin A [PMID 33512557]; atrazine [PMID 18585445]; azathioprine [PMID 19192274]; azoxystrobin [PMID 33512557]; benzene [PMID 20359517, 33064461]; benzo[a]pyrene [PMID 20064835, 26314263, 27901495, 32417428]; benzyl bromide [PMID 20713136]; beta-carotene [PMID 17034753]; bis(2-ethylhexyl) phthalate [PMID 37552060]; bisphenol A [PMID 28844962]; bortezomib [PMID 20977926]; butanal [PMID 26079696].
CXCR4 is affected by cadmium atom [PMID 21481475, 22562489, 22626610, 35301059]; cadmium dichloride [PMID 12634122]; calcitriol [PMID 21592394]; cannabidiol [PMID 27769052]; carfilzomib [PMID 27769052]; chromium(6+) [PMID 17382205]; cisatracurium [PMID 33617803]; cisplatin [PMID 20705681, 21791302, 27594783]; cobalt dichloride [PMID 24784705, 25815440, 26314263]; cocaine [PMID 16204638]; copper(II) sulfate [PMID 19549813]; cordycepin [PMID 31746344]; coumarin [PMID 35688186]; curcumin [PMID 17198877, 18660423]; cylindrospermopsin [PMID 24921660]; cytarabine [PMID 19194470, 21198554]; dapsone [PMID 21440447]; deguelin [PMID 22745725, 33512557]; deoxynivalenol [PMID 22846391, 27757495]; dexamethasone [PMID 11872090, 12732289, 21420233]; dibutyl phthalate [PMID 37552060]; dichloromethane [PMID 20359517]; dichromium trioxide [PMID 12634122]; diclofenac [PMID 19192274, 35537566]; diethyl phthalate [PMID 37552060].
CXCR4 is affected by dihydro-beta-erythroidine [PMID 20457658]; diisobutyl phthalate [PMID 37552060]; diisononyl phthalate [PMID 37552060]; dinophysistoxin 1 [PMID 28939011]; dioxygen [PMID 17476338, 17517823, 22745725, 25047463, 26476374, 26516004]; disulfiram [PMID 24690739]; diuron [PMID 35967413]; dorsomorphin [PMID 27188386]; endocannabinoid; entinostat [PMID 26272509, 27188386]; ethylbenzene [PMID 20359517]; etodolac [PMID 16046235]; eugenol [PMID 20713136]; fingolimod hydrochloride [PMID 29654831]; folic acid [PMID 28752528]; fulvestrant [PMID 28844962]; fumonisin B1 [PMID 27757495]; gallic acid [PMID 21420233]; garcinol [PMID 27481098]; gemcitabine [PMID 20103597]; heparin [PMID 20201787]; hydrogen peroxide [PMID 20044591]; lead diacetate [PMID 12634122]; lead(0) [PMID 37467947]; loliolide [PMID 36707041].
CXCR4 is affected by mangiferin [PMID 21420233, 32420661]; mercury dibromide [PMID 26272509, 27188386]; methotrexate [PMID 19192274]; methyl methanesulfonate [PMID 23649840]; methylarsonous acid [PMID 22108045]; methylisothiazolinone [PMID 31629900]; methylmercury chloride [PMID 26272509, 28001369]; methylmercury(1+) [PMID 26314263]; nickel atom [PMID 24768652, 25583101]; nickel sulfate [PMID 16780908, 17374397, 17382205, 18202158]; o-xylene [PMID 20359517]; ochratoxin A [PMID 26314263]; octadecanoic acid [PMID 32347412]; oleandrin [PMID 24172227]; p-chloromercuribenzoic acid [PMID 26272509, 27188386]; paclitaxel [PMID 20705681]; panobinostat [PMID 21791302]; paraquat [PMID 34097952]; pentanal [PMID 26079696]; perfluorooctanoic acid [PMID 36326898]; phenylmercury acetate [PMID 26272509, 27188386]; picoxystrobin [PMID 33512557]; pinostrobin [PMID 37777166]; pioglitazone [PMID 20847119]; piroxicam [PMID 19192274].
CXCR4 is affected by plerixafor [PMID 12220670, 16005638, 17121897, 18660423, 20032115, 24157575 and 1 more]; potassium chromate [PMID 17382205]; prednisolone [PMID 19192274]; progesterone [PMID 20660070]; propanal [PMID 26079696]; propofol [PMID 36207479]; prostaglandin E2 [PMID 16303787]; quercetin [PMID 20596804]; rotenone [PMID 33512557]; sarin [PMID 19522546]; senecionine [PMID 35357534]; sevoflurane [PMID 36207479]; silicon dioxide [PMID 19073995, 23221170, 25351596, 33720480]; sodium arsenite [PMID 12634122]; sodium aurothiomalate [PMID 19192274]; sodium dodecyl sulfate [PMID 20713136]; sunitinib [PMID 31533062]; tamibarotene [PMID 20141446]; tamoxifen [PMID 19019622]; tert-butyl hydroperoxide [PMID 20847119]; testosterone [PMID 21592394]; tetrathiomolybdate(2-) [PMID 19323979]; thifluzamide [PMID 33512557]; toluene [PMID 20359517]; tranilast [PMID 25826687].
CXCR4 is affected by tributylstannane [PMID 19371601, 26314263]; trichloroethene [PMID 20359517, 33387578]; trichostatin A [PMID 17616702, 24935251, 26272509, 27188386]; triclosan [PMID 28844962, 30510588]; troglitazone [PMID 20847119]; valproic acid [PMID 23179753, 24383497, 24935251, 25979313, 26272509, 27188386]; vorinostat [PMID 20145270, 26272509, 27188386]; zoledronic acid [PMID 24714768].
CXCR4 is in a complex with PPARG.